# HrcA regulon

Organism: Caulobacter crescentus CB15
Source: RegPrecise 3
Regulator type: Transcription factor
Regulation mode: repressor
Size: 2 genes in 1 operons
Method: comparative genomics reconstruction; positions are relative to the first gene's start codon

Regulated operons:
- groS-groL. Site: TTGGCACTCGAATGGAGCGACTGCTAA at -86 (score 7.1). Genes: groS (CC0686): Heat shock protein 60 family co-chaperone GroES; groL (CC0685): Heat shock protein 60 family chaperone GroEL.

Biological process: Heat shock response
Effector: Heat shock
Regulator family: HrcA
Regulator locus tag: CC0153
Regulog: HrcA - Caulobacterales
